Curated chemical-gene interactions, Comparative Toxicogenomics Database (part 16 of 37)
Organism: Rattus norvegicus

- [the compound co-treated with Diethylhexyl Phthalate co-treated with Dibutyl Phthalate] affects the methylation of FUT9 promoter (PMID 23359474)
- [the compound co-treated with bisphenol F co-treated with bisphenol S] results in decreased expression of FUZ mRNA (PMID 36041667)
- [the compound co-treated with bisphenol F co-treated with bisphenol S] results in decreased expression of FXR2 mRNA (PMID 36041667)
- [the compound co-treated with Estradiol] results in increased expression of FXYD4 mRNA (PMID 26496021)
- [the compound co-treated with bisphenol F co-treated with bisphenol S] results in decreased expression of FXYD6 mRNA (PMID 36041667)
- [the compound co-treated with bisphenol F co-treated with bisphenol S] results in decreased expression of FXYD7 mRNA (PMID 36041667)
- [the compound co-treated with bisphenol F co-treated with bisphenol S] results in increased expression of FYN mRNA (PMID 36041667)
- [the compound co-treated with enzacamene co-treated with octylmethoxycinnamate co-treated with butylparaben] affects the expression of FYN mRNA (PMID 25607892)
- [the compound co-treated with Estradiol] results in increased expression of FZD4 mRNA (PMID 26496021)
- [the compound co-treated with bisphenol F co-treated with bisphenol S] results in increased expression of G3BP1 mRNA (PMID 36041667)
- [the compound co-treated with Dietary Fats] results in increased expression of G6PC1 protein (PMID 25112833)
- [the compound co-treated with tributyltin] results in increased expression of G6PC1 mRNA (PMID 31129395)
- the compound promotes the reaction [Dietary Fats results in increased expression of G6PC1 mRNA] (PMID 25112833)
- Resveratrol inhibits the reaction [the compound results in increased expression of G6PC1 protein] (PMID 37570835)
- Fluvastatin inhibits the reaction [the compound results in decreased activity of G6PD protein] (PMID 35465754)
- Fluvastatin promotes the reaction [taxifolin inhibits the reaction [the compound results in decreased activity of G6PD protein]] (PMID 35465754)
- taxifolin inhibits the reaction [the compound results in decreased activity of G6PD protein] (PMID 35465754)
- taxifolin promotes the reaction [Fluvastatin inhibits the reaction [the compound results in decreased activity of G6PD protein]] (PMID 35465754)
- [the compound co-treated with Testosterone] results in increased expression of GABARAP mRNA (PMID 26496021)
- [the compound co-treated with bisphenol F co-treated with bisphenol S] results in decreased expression of GABARAPL1 mRNA (PMID 36041667)
- [the compound co-treated with Estradiol] results in increased expression of GABRA1 mRNA (PMID 26496021)
- [the compound co-treated with enzacamene co-treated with octylmethoxycinnamate co-treated with butylparaben co-treated with Androgen Antagonists co-treated with Acetaminophen] results in decreased expression of GABRA4 mRNA (PMID 25607892)
- [the compound co-treated with Estradiol] results in increased expression of GABRA4 mRNA (PMID 26496021)
- [the compound co-treated with enzacamene co-treated with octylmethoxycinnamate co-treated with butylparaben co-treated with Androgen Antagonists co-treated with Acetaminophen] results in decreased expression of GABRB1 mRNA (PMID 25607892)
- [the compound co-treated with bisphenol F co-treated with bisphenol S] results in increased expression of GABRB3 mRNA (PMID 36041667)
- Decitabine inhibits the reaction [the compound results in decreased expression of GAD1 mRNA] (PMID 23791455)
- [the compound co-treated with tributyltin] results in increased expression of GAD2 mRNA (PMID 31129395)
- [the compound co-treated with bisphenol F co-treated with bisphenol S] results in decreased expression of GADD45B mRNA (PMID 36041667)
- [the compound co-treated with Diethylhexyl Phthalate co-treated with Dibutyl Phthalate] affects the methylation of GADD45G promoter (PMID 23359474)
- [the compound co-treated with bisphenol F co-treated with bisphenol S] results in increased expression of GADD45GIP1 mRNA (PMID 36041667)
- [the compound co-treated with tributyltin] results in decreased expression of GAL3ST3 mRNA (PMID 31129395)
- [the compound co-treated with tributyltin] results in increased expression of GALK2 mRNA (PMID 31129395)
- [the compound co-treated with bisphenol F co-treated with bisphenol S] results in decreased expression of GALM mRNA (PMID 36041667)
- [the compound co-treated with Estradiol] results in decreased expression of GALM mRNA (PMID 26496021)
- [the compound co-treated with bisphenol F co-treated with bisphenol S] results in decreased expression of GALNS mRNA (PMID 36041667)
- [the compound co-treated with bisphenol F co-treated with bisphenol S] results in decreased expression of GALNT16 mRNA (PMID 36041667)
- [the compound co-treated with Estradiol] results in increased expression of GALNT7 mRNA (PMID 26496021)
- [the compound co-treated with bisphenol F co-treated with bisphenol S] results in increased expression of GAMT mRNA (PMID 36041667)
- [the compound co-treated with bisphenol F co-treated with bisphenol S] results in decreased expression of GANAB mRNA (PMID 36041667)
- [the compound co-treated with bisphenol F co-treated with bisphenol S] results in increased expression of GAPDH mRNA (PMID 36041667)
- [the compound co-treated with Estradiol] results in decreased expression of GAPDHL10 mRNA (PMID 26496021)
- [the compound co-treated with tributyltin] results in increased expression of GAR1 mRNA (PMID 31129395)
- [the compound co-treated with bisphenol F co-treated with bisphenol S] results in increased expression of GARNL3 mRNA (PMID 36041667)
- [the compound co-treated with Testosterone] results in increased expression of GAS2 mRNA (PMID 26496021)
- [the compound co-treated with bisphenol F co-treated with bisphenol S] results in decreased expression of GAS6 mRNA (PMID 36041667)
- [the compound co-treated with Genistein] results in increased methylation of GAS7 gene (PMID 28505145)
- [the compound co-treated with Estradiol] results in decreased expression of GASK1B mRNA (PMID 26496021)
- [the compound co-treated with Testosterone] results in decreased expression of GATA3 mRNA (PMID 26496021)
- [the compound co-treated with tributyltin] results in increased expression of GATA4 protein (PMID 31129395)
- [the compound co-treated with tributyltin] results in decreased expression of GATA5 mRNA (PMID 31129395)
- [the compound co-treated with Diethylhexyl Phthalate co-treated with Dibutyl Phthalate] affects the methylation of GATA6 promoter (PMID 23359474)
- [the compound co-treated with bisphenol F co-treated with bisphenol S] results in increased expression of GBA2 mRNA (PMID 36041667)
- [the compound co-treated with Estradiol] results in increased expression of GBP6 mRNA (PMID 26496021)
- [the compound co-treated with Testosterone] results in increased expression of GBX1 mRNA (PMID 26496021)
- [the compound co-treated with Genistein] results in increased methylation of GCA gene (PMID 28505145)
- [the compound co-treated with Estradiol] results in increased expression of GCC2 mRNA (PMID 26496021)
- [the compound co-treated with tributyltin] results in increased expression of GCC2 mRNA (PMID 31129395)
- [the compound co-treated with bisphenol F co-treated with bisphenol S] results in decreased expression of GCDH mRNA (PMID 36041667)
- [the compound results in increased methylation of GCK promoter] which results in decreased expression of GCK mRNA (PMID 23748860, 23748860)
- Resveratrol inhibits the reaction [the compound results in decreased expression of GCK mRNA] (PMID 37570835)
- [the compound co-treated with Estradiol] results in increased expression of GCLC mRNA (PMID 26496021)
- [the compound co-treated with Estradiol] results in increased expression of GCNT3 mRNA (PMID 26496021)
- [the compound co-treated with Diethylhexyl Phthalate co-treated with Dibutyl Phthalate] affects the methylation of GDNF promoter (PMID 23359474)
- [the compound co-treated with bisphenol F co-treated with bisphenol S] results in decreased expression of GEMIN6 mRNA (PMID 36041667)
- [the compound co-treated with Testosterone] results in decreased expression of GEMIN7 mRNA (PMID 26496021)
- [the compound co-treated with bisphenol F co-treated with bisphenol S] results in decreased expression of GET3 mRNA (PMID 36041667)
- [the compound co-treated with tributyltin] results in increased expression of GET3 mRNA (PMID 31129395)
- [the compound co-treated with bisphenol F co-treated with bisphenol S] results in increased expression of GFAP mRNA (PMID 36041667)
- Curcumin inhibits the reaction [the compound results in increased expression of GFAP mRNA] (PMID 25963729)
- [the compound co-treated with bisphenol F co-treated with bisphenol S] results in decreased expression of GFM2 mRNA (PMID 36041667)
- [the compound co-treated with Estradiol] results in increased expression of GFPT1 mRNA (PMID 26496021)
- [the compound co-treated with Testosterone] results in decreased expression of GFRA2 mRNA (PMID 26496021)
- [the compound co-treated with Estradiol] results in decreased expression of GGA1 mRNA (PMID 26496021)
- [the compound co-treated with bisphenol F co-treated with bisphenol S] results in decreased expression of GGACT mRNA (PMID 36041667)
- [the compound co-treated with tributyltin] results in decreased expression of GGACT mRNA (PMID 31129395)
- [the compound co-treated with bisphenol F co-treated with bisphenol S] results in decreased expression of GGPS1 mRNA (PMID 36041667)
- the compound promotes the reaction [Triiodothyronine results in increased expression of and results in increased secretion of GH protein] (PMID 17928132)
- the compound results in increased expression of and results in increased secretion of GH protein (PMID 17928132)
- Fulvestrant inhibits the reaction [the compound results in increased expression of GH1 mRNA] (PMID 19463694)
- Fulvestrant inhibits the reaction [the compound results in increased expression of GH1 protein] (PMID 19145065)
- Fulvestrant inhibits the reaction [the compound results in increased secretion of GH1 protein] (PMID 19463694)
- [the compound co-treated with bisphenol F co-treated with bisphenol S] results in decreased expression of GHDC mRNA (PMID 36041667)
- [the compound co-treated with Genistein] results in increased methylation of GHRH gene (PMID 28505145)
- [the compound co-treated with bisphenol F co-treated with bisphenol S] results in decreased expression of GIGYF1 mRNA (PMID 36041667)
- [the compound co-treated with tributyltin] results in increased expression of GIN1 mRNA (PMID 31129395)
- [the compound co-treated with bisphenol F co-treated with bisphenol S] results in decreased expression of GINS2 mRNA (PMID 36041667)
- the compound results in decreased expression of and affects the localization of GJA1 protein (PMID 19497385)
- the compound results in decreased expression of and results in decreased phosphorylation of GJA1 protein (PMID 20921394)
- [Estradiol co-treated with the compound] results in decreased expression of GJA1 mRNA (PMID 35700937)
- [the compound co-treated with Estradiol] results in increased expression of GJB5 mRNA (PMID 26496021)
- [the compound co-treated with Testosterone] results in increased expression of GK5 mRNA (PMID 26496021)
- [the compound co-treated with Testosterone] results in increased expression of GLB1 mRNA (PMID 26496021)
- [the compound co-treated with bisphenol F co-treated with bisphenol S] results in increased expression of GLIS2 mRNA (PMID 36041667)
- [the compound co-treated with bisphenol F co-treated with bisphenol S] results in increased expression of GLO1 mRNA (PMID 36041667)
- [the compound co-treated with Testosterone] results in increased expression of GLOD4 mRNA (PMID 26496021)
- [the compound co-treated with tributyltin] results in decreased expression of GLRA3 mRNA (PMID 31129395)
- [the compound co-treated with Dietary Fats] results in increased expression of GLRX mRNA (PMID 30580332)
- [the compound co-treated with Estradiol] results in increased expression of GLRX mRNA (PMID 26496021)
- [the compound co-treated with Testosterone] results in decreased expression of GLRX mRNA (PMID 26496021)
- [the compound co-treated with bisphenol F co-treated with bisphenol S] results in increased expression of GLRX2 mRNA (PMID 36041667)
- [the compound co-treated with Genistein] results in decreased methylation of GLRX5 gene (PMID 28505145)
- [the compound co-treated with enzacamene co-treated with octylmethoxycinnamate co-treated with butylparaben co-treated with Androgen Antagonists co-treated with Acetaminophen] results in decreased expression of GLS mRNA (PMID 25607892)
- [the compound co-treated with enzacamene co-treated with octylmethoxycinnamate co-treated with butylparaben] results in decreased expression of GLS mRNA (PMID 25607892)
- [the compound co-treated with Testosterone] results in increased expression of GLT6D1 mRNA (PMID 26496021)
- [the compound co-treated with bisphenol F co-treated with bisphenol S] results in increased expression of GLT8D2 mRNA (PMID 36041667)
- astragaloside A inhibits the reaction [the compound results in decreased activity of GLUL protein] (PMID 34434659)
- [the compound co-treated with bisphenol F co-treated with bisphenol S] results in increased expression of GLUL mRNA (PMID 36041667)
- Saponins inhibits the reaction [the compound results in decreased activity of GLUL protein] (PMID 34434659)
- [the compound co-treated with Estradiol] results in decreased expression of GLYATL2 mRNA (PMID 26496021)
- [the compound co-treated with Estradiol] results in increased expression of GNA14 mRNA (PMID 26496021)
- [the compound co-treated with bisphenol F co-treated with bisphenol S] results in decreased expression of GNA15 mRNA (PMID 36041667)
- [the compound co-treated with Estradiol] results in increased expression of GNA15 mRNA (PMID 26496021)
- [the compound co-treated with Testosterone] results in increased expression of GNAI1 mRNA (PMID 26496021)
- [the compound co-treated with bisphenol F co-treated with bisphenol S] results in decreased expression of GNAI2 mRNA (PMID 36041667)
- [the compound co-treated with Testosterone] results in increased expression of GNAL mRNA (PMID 26496021)
- [the compound co-treated with Testosterone] results in decreased expression of GNAO1 mRNA (PMID 26496021)
- [the compound co-treated with bisphenol F co-treated with bisphenol S] results in increased expression of GNAS mRNA (PMID 36041667)
- [the compound co-treated with bisphenol F co-treated with bisphenol S] results in decreased expression of GNB2 mRNA (PMID 36041667)
- [the compound co-treated with Estradiol] results in increased expression of GNE mRNA (PMID 26496021)
- [the compound co-treated with Estradiol] results in increased expression of GNG12 mRNA (PMID 26496021)
- [the compound co-treated with Genistein] results in increased methylation of GNG5 gene (PMID 28505145)
- [the compound co-treated with Diethylhexyl Phthalate co-treated with Dibutyl Phthalate] affects the methylation of GNG8 promoter (PMID 23359474)
- [the compound co-treated with bisphenol F co-treated with bisphenol S] results in decreased expression of GNL3L mRNA (PMID 36041667)
- Bicuculline affects the reaction [the compound affects the secretion of GNRH1 protein] (PMID 26950200)
- the compound inhibits the reaction [GNRH1 protein results in increased expression of LHB protein] (PMID 19479018)
- Melatonin promotes the reaction [the compound results in increased expression of GNRH1 mRNA] (PMID 33967032)
- Muscimol affects the reaction [the compound affects the secretion of GNRH1 protein] (PMID 26950200)
- [the compound co-treated with Melatonin] results in increased expression of GNRHR mRNA (PMID 33967032)
- the compound promotes the reaction [Dibutyl Phthalate results in increased expression of GNRHR mRNA] (PMID 23294617)
- Dibutyl Phthalate promotes the reaction [the compound results in increased expression of GNRHR mRNA] (PMID 23294617)
- [the compound co-treated with bisphenol F co-treated with bisphenol S] results in increased expression of GNS mRNA (PMID 36041667)
- [the compound co-treated with Estradiol] results in decreased expression of GOLGA2 mRNA (PMID 26496021)
- [the compound co-treated with Genistein] results in increased methylation of GOLT1A gene (PMID 28505145)
- [the compound co-treated with bisphenol F co-treated with bisphenol S] results in decreased expression of GON7 mRNA (PMID 36041667)
- [the compound co-treated with tributyltin] results in increased expression of GON7 mRNA (PMID 31129395)
- [the compound co-treated with bisphenol F co-treated with bisphenol S] results in decreased expression of GORASP1 mRNA (PMID 36041667)
- [the compound co-treated with Testosterone] results in increased expression of GOSR1 mRNA (PMID 26496021)
- Sodium Selenite inhibits the reaction [the compound results in increased expression of GOT1 protein] (PMID 33847390)
- [the compound co-treated with Testosterone] results in decreased expression of GP1BA mRNA (PMID 26496021)
- [the compound co-treated with Testosterone] results in increased expression of GPAT4 mRNA (PMID 26496021)
- [the compound co-treated with bisphenol F co-treated with bisphenol S] results in decreased expression of GPATCH2L mRNA (PMID 36041667)
- [the compound co-treated with Estradiol] results in increased expression of GPATCH4 mRNA (PMID 26496021)
- [the compound co-treated with Estradiol] results in decreased expression of GPBP1L1 mRNA (PMID 26496021)
- [the compound co-treated with Estradiol] results in decreased expression of GPC3 mRNA (PMID 26496021)
- [the compound co-treated with Testosterone] results in decreased expression of GPC3 mRNA (PMID 26496021)
- [the compound co-treated with bisphenol F co-treated with bisphenol S] results in decreased expression of GPC4 mRNA (PMID 36041667)
- [the compound co-treated with Estradiol] results in increased expression of GPC4 mRNA (PMID 26496021)
- [the compound co-treated with Estradiol] results in increased expression of GPD1L mRNA (PMID 26496021)
- [the compound co-treated with Testosterone] results in increased expression of GPD1L mRNA (PMID 26496021)
- [Estradiol co-treated with the compound] results in decreased expression of GPER mRNA (PMID 35700937)
- [the compound co-treated with bisphenol F co-treated with bisphenol S] results in decreased expression of GPN1 mRNA (PMID 36041667)
- [the compound co-treated with bisphenol F co-treated with bisphenol S] results in increased expression of GPN3 mRNA (PMID 36041667)
- [the compound co-treated with Testosterone] results in increased expression of GPR155 mRNA (PMID 26496021)
- [the compound co-treated with tributyltin] results in increased expression of GPR155 mRNA (PMID 31129395)
- [the compound co-treated with bisphenol F co-treated with bisphenol S] results in decreased expression of GPR157 mRNA (PMID 36041667)
- [the compound co-treated with tributyltin] results in increased expression of GPR158 mRNA (PMID 31129395)
- [the compound co-treated with bisphenol F co-treated with bisphenol S] results in increased expression of GPR176 mRNA (PMID 36041667)
- [the compound co-treated with Diethylhexyl Phthalate co-treated with Dibutyl Phthalate] affects the methylation of GPRASP1 promoter (PMID 23359474)
- [the compound co-treated with bisphenol F co-treated with bisphenol S] results in decreased expression of GPSM1 mRNA (PMID 36041667)
- 18alpha-glycyrrhetinic acid inhibits the reaction [the compound results in increased activity of GPT protein] (PMID 39722417)
- Acetylcysteine inhibits the reaction [the compound results in increased expression of GPT protein] (PMID 30641872)
- [boric acid results in increased abundance of Boron] inhibits the reaction [the compound results in increased expression of GPT protein] (PMID 30997025)
- cyanidin-3-O-beta-glucopyranoside inhibits the reaction [the compound results in increased activity of GPT protein] (PMID 36597173)
- [Diethylhexyl Phthalate co-treated with the compound co-treated with Diethylhexyl Phthalate] results in increased activity of GPT protein (PMID 31979393)
- Resveratrol analog inhibits the reaction [the compound results in increased activity of GPT protein] (PMID 34067838)
- Sodium Selenite inhibits the reaction [the compound results in increased expression of GPT protein] (PMID 33847390)
- the compound promotes the reaction [NG-Nitroarginine Methyl Ester results in decreased activity of GPX1 protein] (PMID 38029875)
- [Resveratrol analog co-treated with the compound] results in increased expression of GPX1 mRNA (PMID 34067838)
- Sodium Selenite inhibits the reaction [the compound results in decreased activity of GPX1 protein] (PMID 33847390)
- Resveratrol analog inhibits the reaction [the compound results in decreased expression of GPX2 mRNA] (PMID 34067838)
- [the compound co-treated with Estradiol] results in increased expression of GPX3 mRNA (PMID 26496021)
- [the compound co-treated with bisphenol F co-treated with bisphenol S] results in decreased expression of GPX4 mRNA (PMID 36041667)
- [the compound co-treated with Testosterone] results in increased expression of GPX4 mRNA (PMID 26496021)
- Sodium Selenite inhibits the reaction [the compound results in decreased expression of GPX4 mRNA] (PMID 39549767)
- [the compound co-treated with bisphenol F co-treated with bisphenol S] results in decreased expression of GPX5 mRNA (PMID 36041667)
- [the compound co-treated with tributyltin] results in increased expression of GRB14 mRNA (PMID 31129395)
- [the compound co-treated with bisphenol F co-treated with bisphenol S] results in decreased expression of GRIA1 mRNA (PMID 36041667)
- the compound results in decreased expression of and results in decreased phosphorylation of GRIA1 protein (PMID 32380187)
- [the compound co-treated with enzacamene co-treated with octylmethoxycinnamate co-treated with butylparaben co-treated with Androgen Antagonists co-treated with Acetaminophen] results in decreased expression of GRIA2 mRNA (PMID 25607892)
- [the compound co-treated with Estradiol] results in increased expression of GRIA3 mRNA (PMID 26496021)
- [the compound co-treated with Testosterone] results in increased expression of GRIA3 mRNA (PMID 26496021)
- [the compound co-treated with enzacamene co-treated with octylmethoxycinnamate co-treated with butylparaben co-treated with Androgen Antagonists co-treated with Acetaminophen] results in decreased expression of GRIA4 mRNA (PMID 25607892)
- [the compound co-treated with enzacamene co-treated with octylmethoxycinnamate co-treated with butylparaben] results in decreased expression of GRIA4 mRNA (PMID 25607892)
- [the compound co-treated with Estradiol] results in increased expression of GRIK1 mRNA (PMID 26496021)
- [the compound co-treated with enzacamene co-treated with octylmethoxycinnamate co-treated with butylparaben co-treated with Androgen Antagonists co-treated with Acetaminophen] results in decreased expression of GRIK2 mRNA (PMID 25607892)
- [the compound co-treated with enzacamene co-treated with octylmethoxycinnamate co-treated with butylparaben] results in increased expression of GRIK2 mRNA (PMID 25607892)
- [the compound co-treated with Estradiol] results in increased expression of GRIK2 mRNA (PMID 26496021)
- [the compound co-treated with enzacamene co-treated with octylmethoxycinnamate co-treated with butylparaben] results in decreased expression of GRIK4 mRNA (PMID 25607892)
- [the compound co-treated with enzacamene co-treated with octylmethoxycinnamate co-treated with butylparaben] results in increased expression of GRIK5 mRNA (PMID 25607892)
- [the compound co-treated with enzacamene co-treated with octylmethoxycinnamate co-treated with butylparaben co-treated with Androgen Antagonists co-treated with Acetaminophen] results in increased expression of GRIN1 mRNA (PMID 25607892)
- [the compound co-treated with enzacamene co-treated with octylmethoxycinnamate co-treated with butylparaben] results in increased expression of GRIN1 mRNA (PMID 25607892)
- Fulvestrant inhibits the reaction [the compound results in increased phosphorylation of GRIN1 protein] (PMID 21763338)
- U 0126 inhibits the reaction [the compound results in increased phosphorylation of GRIN1 protein] (PMID 21763338)
- astragaloside A inhibits the reaction [the compound affects the expression of GRIN2A mRNA] (PMID 34434659)
- Saponins inhibits the reaction [the compound affects the expression of GRIN2A mRNA] (PMID 34434659)
- astragaloside A inhibits the reaction [the compound affects the expression of GRIN2B mRNA] (PMID 34434659)
- [the compound co-treated with enzacamene co-treated with octylmethoxycinnamate co-treated with butylparaben] results in decreased expression of GRIN2B mRNA (PMID 25607892)
- the compound inhibits the reaction [Estradiol results in increased phosphorylation of GRIN2B protein] (PMID 20858508)
- the compound results in decreased expression of and results in decreased phosphorylation of GRIN2B protein (PMID 32380187)
- Fulvestrant inhibits the reaction [the compound results in increased phosphorylation of GRIN2B protein] (PMID 20858508, 21763338)
- Saponins inhibits the reaction [the compound affects the expression of GRIN2B mRNA] (PMID 34434659)
- U 0126 inhibits the reaction [the compound results in increased phosphorylation of GRIN2B protein] (PMID 21763338)
- [the compound co-treated with enzacamene co-treated with octylmethoxycinnamate co-treated with butylparaben] results in decreased expression of GRIN2C mRNA (PMID 25607892)
- [the compound co-treated with enzacamene co-treated with octylmethoxycinnamate co-treated with butylparaben co-treated with Androgen Antagonists co-treated with Acetaminophen] results in decreased expression of GRIN2D mRNA (PMID 25607892)
- [the compound co-treated with enzacamene co-treated with octylmethoxycinnamate co-treated with butylparaben] results in increased expression of GRIN2D mRNA (PMID 25607892)
- [the compound co-treated with enzacamene co-treated with octylmethoxycinnamate co-treated with butylparaben] results in decreased expression of GRIN3A mRNA (PMID 25607892)
- [the compound co-treated with enzacamene co-treated with octylmethoxycinnamate co-treated with butylparaben co-treated with Androgen Antagonists co-treated with Acetaminophen] results in decreased expression of GRIP1 mRNA (PMID 25607892)
- [the compound co-treated with Diethylhexyl Phthalate co-treated with Dibutyl Phthalate] affects the methylation of GRK6 promoter (PMID 23359474)
- [the compound co-treated with bisphenol F co-treated with bisphenol S] results in decreased expression of GRM2 mRNA (PMID 36041667)
- [the compound co-treated with tributyltin] results in decreased expression of GRXCR2 mRNA (PMID 31129395)
- [the compound co-treated with bisphenol F co-treated with bisphenol S] results in decreased expression of GSDMA mRNA (PMID 36041667)
- [the compound co-treated with Testosterone] results in decreased expression of GSDMA mRNA (PMID 26496021)
- [the compound co-treated with bisphenol F co-treated with bisphenol S] results in increased expression of GSK3A mRNA (PMID 36041667)
- [the compound co-treated with INS protein] results in decreased phosphorylation of GSK3A protein (PMID 36328215)
- [the compound co-treated with bisphenol F co-treated with bisphenol S] results in decreased expression of GSK3B mRNA (PMID 36041667)
- [the compound co-treated with INS protein] results in decreased phosphorylation of GSK3B protein (PMID 36328215)
- the compound promotes the reaction [Dietary Fats results in decreased phosphorylation of GSK3B protein] (PMID 25112833)
- the compound results in increased expression of and results in decreased phosphorylation of GSK3B protein (PMID 25381574)
- Curcumin inhibits the reaction [the compound results in decreased phosphorylation of GSK3B protein] (PMID 25963729)
- Curcumin inhibits the reaction [the compound results in increased expression of GSK3B mRNA] (PMID 25963729)
- Curcumin inhibits the reaction [the compound results in increased phosphorylation of and affects the localization of GSK3B protein] (PMID 25963729)
- cyanidin inhibits the reaction [the compound results in increased expression of GSK3B mRNA] (PMID 37843801)
- Dietary Fats promotes the reaction [the compound results in decreased phosphorylation of GSK3B protein] (PMID 25112833)
- GSK3B mutant form inhibits the reaction [the compound results in increased phosphorylation of and affects the localization of GSK3B protein] (PMID 25963729, 25963729)
- Nigella sativa oil inhibits the reaction [the compound results in decreased phosphorylation of GSK3B protein] (PMID 33315269)
- thymoquinone inhibits the reaction [the compound results in decreased phosphorylation of GSK3B protein] (PMID 33315269)
- WNT3A protein affects the reaction [the compound results in increased expression of and results in decreased phosphorylation of GSK3B protein] (PMID 25381574)
- [the compound co-treated with Genistein] results in increased methylation of GSPT2 gene (PMID 28505145)
- Ascorbic Acid inhibits the reaction [the compound results in decreased activity of GSR protein] (PMID 12767684)
- [the compound co-treated with bisphenol F co-treated with bisphenol S] results in increased expression of GSR mRNA (PMID 36041667)
- the compound promotes the reaction [Dietary Fats results in decreased activity of GSR protein] (PMID 35945320)
- Fluvastatin inhibits the reaction [the compound results in decreased expression of GSR protein] (PMID 35465754)
- Fluvastatin promotes the reaction [taxifolin inhibits the reaction [the compound results in decreased expression of GSR protein]] (PMID 35465754)
- taxifolin inhibits the reaction [the compound results in decreased expression of GSR protein] (PMID 35465754)

Compound: bisphenol A (MeSH C006780)
